iEC1368_DH5a: Glycerophospholipid metabolism (part 2 of 2)
Organism: Escherichia coli DH5[alpha]
248 reactions and 26 genes.
The model file names no subsystems; reactions are grouped by the subsystem or pathway that their identifiers have in BiGG, VMH, KEGG or MetaCyc, so a group may be only a fragment of its pathway.

reaction | equation | compartment | EC | gene rule | PMID
ALR4x: Aldose reductase (acetol) | Acetol cytosol + H+ + NADH → (R)-Propane-1,2-diol + NAD+ | cytosol | - | GldA | -
GPDDA1: Glycerophosphodiester phosphodiesterase (Glycerophosphocholine) | Sn-Glycero-3-phosphocholine + H2O → Choline + Glycerol 3-phosphate + H+ | cytosol | 3.1.4.46, 3.1.4.2 | UgpQ | -
GPDDA1pp: Glycerophosphodiester phosphodiesterase (Glycerophosphocholine) | Sn-Glycero-3-phosphocholine + H2O → Choline + Glycerol 3-phosphate + H+ | periplasm | 3.1.4.46, 3.1.4.2 | GlpQ | -
GPDDA3: Glycerophosphodiester phosphodiesterase (Glycerophosphoserine) | Glycerophosphoserine + H2O → Glycerol 3-phosphate + H+ + L-Serine | cytosol | 3.1.4.46 | UgpQ | -
GPDDA3pp: Glycerophosphodiester phosphodiesterase (Glycerophosphoserine) | Glycerophosphoserine + H2O → Glycerol 3-phosphate + H+ + L-Serine | periplasm | 3.1.4.46 | GlpQ | -
GPDDA5: Glycerophosphodiester phosphodiesterase (Glycerophosphoinositol) | Sn-Glycero-3-phospho-1-inositol + H2O → Glycerol 3-phosphate + H+ + Myo-Inositol | cytosol | 3.1.4.44 | UgpQ | -
GPDDA5pp: Glycerophosphodiester phosphodiesterase (Glycerophosphoinositol) | Sn-Glycero-3-phospho-1-inositol + H2O → Glycerol 3-phosphate + H+ + Myo-Inositol | periplasm | 3.1.4.44 | GlpQ | -
LPLIPAL2A120: Lysophospholipase L2 (2-acylglycerophosphotidate, n-C12:0) | 2-dodecanoyl-sn-glycerol 3-phosphate + H2O → Dodecanoate (n-C12:0) + Glycerol 3-phosphate + 2 H+ | cytosol | 3.1.1.5 | PldB | -
LPLIPAL2A140: Lysophospholipase L2 (2-acylglycerophosphotidate, n-C14:0) | 2-tetradecanoyl-sn-glycerol 3-phosphate + H2O → Glycerol 3-phosphate + 2 H+ + Tetradecanoate (n-C14:0) | cytosol | 3.1.1.5 | PldB | -
LPLIPAL2A141: Lysophospholipase L2 (2-acylglycerophosphotidate, n-C14:1) | 2-tetradec-7-enoyl-sn-glycerol 3-phosphate + H2O → Glycerol 3-phosphate + 2 H+ + Tetradecenoate (n-C14:1) | cytosol | 3.1.1.5 | PldB | -
LPLIPAL2A160: Lysophospholipase L2 (2-acylglycerophosphotidate, n-C16:0) | 2-hexadecanoyl-sn-glycerol 3-phosphate + H2O → Glycerol 3-phosphate + 2 H+ + Hexadecanoate (n-C16:0) | cytosol | 3.1.1.5 | PldB | -
LPLIPAL2A161: Lysophospholipase L2 (2-acylglycerophosphotidate, n-C16:1) | 2-hexadec-9-enoyl-sn-glycerol 3-phosphate + H2O → Glycerol 3-phosphate + 2 H+ + Hexadecenoate (n-C16:1) | cytosol | - | PldB | -
LPLIPAL2A180: Lysophospholipase L2 (2-acylglycerophosphotidate, n-C18:0) | 2-octadecanoyl-sn-glycerol 3-phosphate + H2O → Glycerol 3-phosphate + 2 H+ + Octadecanoate (n-C18:0) | cytosol | 3.1.1.5 | PldB | -
LPLIPAL2A181: Lysophospholipase L2 (2-acylglycerophosphotidate, n-C18:1) | 2-octadec-11-enoyl-sn-glycerol 3-phosphate + H2O → Glycerol 3-phosphate + 2 H+ + Octadecenoate (n-C18:1) | cytosol | - | PldB | -
LPLIPAL2E120: Lysophospholipase L2 (2-acylglycerophosphoethanolamine, n-C12:0) | 2-Acyl-sn-glycero-3-phosphoethanolamine (n-C12:0) + H2O → Dodecanoate (n-C12:0) + Sn-Glycero-3-phosphoethanolamine + H+ | cytosol | - | PldB | -
LPLIPAL2E140: Lysophospholipase L2 (2-acylglycerophosphoethanolamine, n-C14:0) | 2-Acyl-sn-glycero-3-phosphoethanolamine (n-C14:0) + H2O → Sn-Glycero-3-phosphoethanolamine + H+ + Tetradecanoate (n-C14:0) | cytosol | - | PldB | -
LPLIPAL2E141: Lysophospholipase L2 (2-acylglycerophosphoethanolamine, n-C14:1) | 2-Acyl-sn-glycero-3-phosphoethanolamine (n-C14:1) + H2O → Sn-Glycero-3-phosphoethanolamine + H+ + Tetradecenoate (n-C14:1) | cytosol | - | PldB | -
LPLIPAL2E160: Lysophospholipase L2 (2-acylglycerophosphoethanolamine, n-C16:0) | 2-Acyl-sn-glycero-3-phosphoethanolamine (n-C16:0) + H2O → Sn-Glycero-3-phosphoethanolamine + H+ + Hexadecanoate (n-C16:0) | cytosol | 3.1.1.5 | PldB | -
LPLIPAL2E161: Lysophospholipase L2 (2-acylglycerophosphoethanolamine, n-C16:1) | 2-Acyl-sn-glycero-3-phosphoethanolamine (n-C16:1) + H2O → Sn-Glycero-3-phosphoethanolamine + H+ + Hexadecenoate (n-C16:1) | cytosol | - | PldB | -
LPLIPAL2E180: Lysophospholipase L2 (2-acylglycerophosphoethanolamine, n-C18:0) | 2-Acyl-sn-glycero-3-phosphoethanolamine (n-C18:0) + H2O → Sn-Glycero-3-phosphoethanolamine + H+ + Octadecanoate (n-C18:0) | cytosol | 3.1.1.5 | PldB | -
LPLIPAL2E181: Lysophospholipase L2 (2-acylglycerophosphoethanolamine, n-C18:1) | 2-Acyl-sn-glycero-3-phosphoethanolamine (n-C18:1) + H2O → Sn-Glycero-3-phosphoethanolamine + H+ + Octadecenoate (n-C18:1) | cytosol | - | PldB | -
LPLIPAL2G120: Lysophospholipase L2 (2-acylglycerophosphoglycerol, n-C12:0) | 2-Acyl-sn-glycero-3-phosphoglycerol (n-C12:0) + H2O → Dodecanoate (n-C12:0) + Glycerophosphoglycerol + H+ | cytosol | - | PldB | -
LPLIPAL2G140: Lysophospholipase L2 (2-acylglycerophosphoglycerol, n-C14:0) | 2-Acyl-sn-glycero-3-phosphoglycerol (n-C14:0) + H2O → Glycerophosphoglycerol + H+ + Tetradecanoate (n-C14:0) | cytosol | - | PldB | -
LPLIPAL2G141: Lysophospholipase L2 (2-acylglycerophosphoglycerol, n-C14:1) | 2-Acyl-sn-glycero-3-phosphoglycerol (n-C14:1) + H2O → Glycerophosphoglycerol + H+ + Tetradecenoate (n-C14:1) | cytosol | - | PldB | -
LPLIPAL2G160: Lysophospholipase L2 (2-acylglycerophosphoglycerol, n-C16:0) | 2-Acyl-sn-glycero-3-phosphoglycerol (n-C16:0) + H2O → Glycerophosphoglycerol + H+ + Hexadecanoate (n-C16:0) | cytosol | - | PldB | -
LPLIPAL2G161: Lysophospholipase L2 (2-acylglycerophosphoglycerol, n-C16:1) | 2-Acyl-sn-glycero-3-phosphoglycerol (n-C16:1) + H2O → Glycerophosphoglycerol + H+ + Hexadecenoate (n-C16:1) | cytosol | - | PldB | -
LPLIPAL2G180: Lysophospholipase L2 (2-acylglycerophosphoglycerol, n-C18:0) | 2-Acyl-sn-glycero-3-phosphoglycerol (n-C18:0) + H2O → Glycerophosphoglycerol + H+ + Octadecanoate (n-C18:0) | cytosol | - | PldB | -
LPLIPAL2G181: Lysophospholipase L2 (2-acylglycerophosphoglycerol, n-C18:1) | 2-Acyl-sn-glycero-3-phosphoglycerol (n-C18:1) + H2O → Glycerophosphoglycerol + H+ + Octadecenoate (n-C18:1) | cytosol | - | PldB | -
PLIPA1E120pp: Phospholipase A1 (phosphatidylethanolamine, n-C12:0) (periplasm) | H2O + Phosphatidylethanolamine (didodecanoyl, n-C12:0) → 2-Acyl-sn-glycero-3-phosphoethanolamine (n-C12:0) + Dodecanoate (n-C12:0) + H+ | periplasm | - | PldA | -
PLIPA1E140pp: Phospholipase A1 (phosphatidylethanolamine, n-C14:0) (periplasm) | H2O + Phosphatidylethanolamine (ditetradecanoyl, n-C14:0) → 2-Acyl-sn-glycero-3-phosphoethanolamine (n-C14:0) + H+ + Tetradecanoate (n-C14:0) | periplasm | - | PldA | -
PLIPA1E141pp: Phospholipase A1 (phosphatidylethanolamine, n-C14:1) (periplasm) | H2O + Phosphatidylethanolamine (ditetradec-7-enoyl, n-C14:1) → 2-Acyl-sn-glycero-3-phosphoethanolamine (n-C14:1) + H+ + Tetradecenoate (n-C14:1) | periplasm | - | PldA | -
PLIPA1E160pp: Phospholipase A1 (phosphatidylethanolamine, n-C16:0) (periplasm) | H2O + Phosphatidylethanolamine (dihexadecanoyl, n-C16:0) → 2-Acyl-sn-glycero-3-phosphoethanolamine (n-C16:0) + H+ + Hexadecanoate (n-C16:0) | periplasm | 3.1.1.32 | PldA | -
PLIPA1E161pp: Phospholipase A1 (phosphatidylethanolamine, n-C16:1) (periplasm) | H2O + Phosphatidylethanolamine (dihexadec-9enoyl, n-C16:1) → 2-Acyl-sn-glycero-3-phosphoethanolamine (n-C16:1) + H+ + Hexadecenoate (n-C16:1) | periplasm | - | PldA | -
PLIPA1E180pp: Phospholipase A1 (phosphatidylethanolamine, n-C18:0) (periplasm) | H2O + Phosphatidylethanolamine (dioctadecanoyl, n-C18:0) → 2-Acyl-sn-glycero-3-phosphoethanolamine (n-C18:0) + H+ + Octadecanoate (n-C18:0) | periplasm | 3.1.1.32 | PldA | -
PLIPA1E181pp: Phospholipase A1 (phosphatidylethanolamine, n-C18:1) (periplasm) | H2O + Phosphatidylethanolamine (dioctadec-11-enoyl, n-C18:1) → 2-Acyl-sn-glycero-3-phosphoethanolamine (n-C18:1) + H+ + Octadecenoate (n-C18:1) | periplasm | - | PldA | -
PGPP120pp: Phosphatidylglycerol phosphate phosphatase (periplasm, n-C14:0) | H2O + Phosphatidylglycerophosphate (didodecanoyl, n-C12:0) → Phosphatidylglycerol (didodecanoyl, n-C12:0) + Phosphate | periplasm | 3.1.3.27 | PgpA or PgpB | -
CLPNS120pp: Cardiolipin synthase (periplasmic, n-C12:0) | 2 Phosphatidylglycerol (didodecanoyl, n-C12:0) ⇌ Cardiolipin (tetradodecanoyl, n-C12:0) + Glycerol | periplasm | - | YbhO or Cls | -
CLPNH120pp: Cardiolipin hydrolase (periplasm, n-C12:0) | Cardiolipin (tetradodecanoyl, n-C12:0) + H2O → H+ + 1,2-didodecanoyl-sn-glycerol 3-phosphate + Phosphatidylglycerol (didodecanoyl, n-C12:0) | periplasm | - | - | -
PAPA120pp: Phosphatidate phosphatase (periplasmic, n-C12:0) | H2O + 1,2-didodecanoyl-sn-glycerol 3-phosphate → 1,2-Diacyl-sn-glycerol (didodecanoyl, n-C12:0) + Phosphate | periplasm | - | PgpB | -
PLIPA1A120pp: Phospholipase A1 (phosphatidate, n-C12:0) (periplasm) | H2O + 1,2-didodecanoyl-sn-glycerol 3-phosphate → 2-dodecanoyl-sn-glycerol 3-phosphate + Dodecanoate (n-C12:0) | periplasm | 3.1.1.32 | PldA | -
PLIPA2A120pp: Phospholipase A2 (phosphatidate, n-C12:0) (periplasm) | H2O + 1,2-didodecanoyl-sn-glycerol 3-phosphate → 1-dodecanoyl-sn-glycerol 3-phosphate + Dodecanoate (n-C12:0) + H+ | periplasm | 3.1.1.4 | PldA | -
LPLIPAL1A120pp: Lysophospholipase L1 (2-acylglycerophosphotidate, n-C12:0) (periplasm) | 1-dodecanoyl-sn-glycerol 3-phosphate + H2O → Dodecanoate (n-C12:0) + Glycerol 3-phosphate + H+ | periplasm | 3.1.1.5 | TesA | -
PLIPA1G120pp: Phospholipase A1 (phosphatidylglycerol, n-C12:0) (periplasm) | H2O + Phosphatidylglycerol (didodecanoyl, n-C12:0) → 2-Acyl-sn-glycero-3-phosphoglycerol (n-C12:0) + Dodecanoate (n-C12:0) + H+ | periplasm | - | PldA | -
PLIPA2G120pp: Phospholipase A2 (phosphatidylglycerol, n-C12:0) (periplasm) | H2O + Phosphatidylglycerol (didodecanoyl, n-C12:0) → 1-Acyl-sn-glycero-3-phosphoglycerol (n-C12:0) + Dodecanoate (n-C12:0) + H+ | periplasm | - | PldA | -
LPLIPAL1G120pp: Lysophospholipase L1 (2-acylglycerophosphoglycerol, n-C12:0) (periplasm) | 1-Acyl-sn-glycero-3-phosphoglycerol (n-C12:0) + H2O → Dodecanoate (n-C12:0) + Glycerophosphoglycerol + H+ | periplasm | - | TesA | -
GPDDA4pp: Glycerophosphodiester phosphodiesterase (Glycerophosphoglycerol) | Glycerophosphoglycerol + H2O → Glycerol 3-phosphate + Glycerol + H+ | periplasm | 3.1.4.46 | GlpQ | -
CLPNS140pp: Cardiolipin synthase (periplasmic, n-C14:0) | 2 Phosphatidylglycerol (ditetradecanoyl, n-C14:0) ⇌ Cardiolipin (tetratetradecanoyl, n-C14:0) + Glycerol | periplasm | - | Cls or YbhO | -
CLPNH140pp: Cardiolipin hydrolase (periplasm, n-C14:0) | Cardiolipin (tetratetradecanoyl, n-C14:0) + H2O → H+ + 1,2-ditetradecanoyl-sn-glycerol 3-phosphate + Phosphatidylglycerol (ditetradecanoyl, n-C14:0) | periplasm | - | - | -
PAPA140pp: Phosphatidate phosphatase (periplasmic, n-C14:0) | H2O + 1,2-ditetradecanoyl-sn-glycerol 3-phosphate → 1,2-Diacyl-sn-glycerol (ditetradecanoyl, n-C14:0) + Phosphate | periplasm | - | PgpB | -
PLIPA1A140pp: Phospholipase A1 (phosphatidate, n-C14:0) (periplasm) | H2O + 1,2-ditetradecanoyl-sn-glycerol 3-phosphate → 2-tetradecanoyl-sn-glycerol 3-phosphate + Tetradecanoate (n-C14:0) | periplasm | 3.1.1.32 | PldA | -
PLIPA2A140pp: Phospholipase A2 (phosphatidate, n-C14:0) (periplasm) | H2O + 1,2-ditetradecanoyl-sn-glycerol 3-phosphate → 1-tetradecanoyl-sn-glycerol 3-phosphate + H+ + Tetradecanoate (n-C14:0) | periplasm | 3.1.1.4 | PldA | -
LPLIPAL1A140pp: Lysophospholipase L1 (2-acylglycerophosphotidate, n-C14:0) (periplasm) | 1-tetradecanoyl-sn-glycerol 3-phosphate + H2O → Glycerol 3-phosphate + H+ + Tetradecanoate (n-C14:0) | periplasm | 3.1.1.5 | TesA | -
PLIPA1G140pp: Phospholipase A1 (phosphatidylglycerol, n-C14:0) (periplasm) | H2O + Phosphatidylglycerol (ditetradecanoyl, n-C14:0) → 2-Acyl-sn-glycero-3-phosphoglycerol (n-C14:0) + H+ + Tetradecanoate (n-C14:0) | periplasm | - | PldA | -
PLIPA2G140pp: Phospholipase A2 (phosphatidylglycerol, n-C14:0) (periplasm) | H2O + Phosphatidylglycerol (ditetradecanoyl, n-C14:0) → 1-Acyl-sn-glycero-3-phosphoglycerol (n-C14:0) + H+ + Tetradecanoate (n-C14:0) | periplasm | - | PldA | -
LPLIPAL1G140pp: Lysophospholipase L1 (2-acylglycerophosphoglycerol, n-C14:0) (periplasm) | 1-Acyl-sn-glycero-3-phosphoglycerol (n-C14:0) + H2O → Glycerophosphoglycerol + H+ + Tetradecanoate (n-C14:0) | periplasm | - | TesA | -
CLPNS141pp: Cardiolipin synthase (periplasmic, n-C14:1) | 2 Phosphatidylglycerol (ditetradec-7-enoyl, n-C14:1) ⇌ Cardiolipin (tetratetradec-7-enoyl, n-C14:1) + Glycerol | periplasm | - | YbhO or Cls | -
CLPNH141pp: Cardiolipin hydrolase (periplasm, n-C14:1) | Cardiolipin (tetratetradec-7-enoyl, n-C14:1) + H2O → H+ + 1,2-ditetradec-7-enoyl-sn-glycerol 3-phosphate + Phosphatidylglycerol (ditetradec-7-enoyl, n-C14:1) | periplasm | - | - | -
PAPA141pp: Phosphatidate phosphatase (periplasmic, n-C14:1) | H2O + 1,2-ditetradec-7-enoyl-sn-glycerol 3-phosphate → 1,2-Diacyl-sn-glycerol (ditetradec-7-enoyl, n-C14:1) + Phosphate | periplasm | - | PgpB | -
PLIPA1A141pp: Phospholipase A1 (phosphatidate, n-C14:1) (periplasm) | H2O + 1,2-ditetradec-7-enoyl-sn-glycerol 3-phosphate → 2-tetradec-7-enoyl-sn-glycerol 3-phosphate + Tetradecenoate (n-C14:1) | periplasm | 3.1.1.32 | PldA | -
PLIPA2A141pp: Phospholipase A2 (phosphatidate, n-C14:1) (periplasm) | H2O + 1,2-ditetradec-7-enoyl-sn-glycerol 3-phosphate → 1-tetradec-7-enoyl-sn-glycerol 3-phosphate + H+ + Tetradecenoate (n-C14:1) | periplasm | 3.1.1.4 | PldA | -
LPLIPAL1A141pp: Lysophospholipase L1 (2-acylglycerophosphotidate, n-C14:1) (periplasm) | 1-tetradec-7-enoyl-sn-glycerol 3-phosphate + H2O → Glycerol 3-phosphate + H+ + Tetradecenoate (n-C14:1) | periplasm | 3.1.1.5 | TesA | -
PLIPA1G141pp: Phospholipase A1 (phosphatidylglycerol, n-C14:1) (periplasm) | H2O + Phosphatidylglycerol (ditetradec-7-enoyl, n-C14:1) → 2-Acyl-sn-glycero-3-phosphoglycerol (n-C14:1) + H+ + Tetradecenoate (n-C14:1) | periplasm | - | PldA | -
PLIPA2G141pp: Phospholipase A2 (phosphatidylglycerol, n-C14:1) (periplasm) | H2O + Phosphatidylglycerol (ditetradec-7-enoyl, n-C14:1) → 1-Acyl-sn-glycero-3-phosphoglycerol (n-C14:1) + H+ + Tetradecenoate (n-C14:1) | periplasm | - | PldA | -
LPLIPAL1G141pp: Lysophospholipase L1 (2-acylglycerophosphoglycerol, n-C14:1) (periplasm) | 1-Acyl-sn-glycero-3-phosphoglycerol (n-C14:1) + H2O → Glycerophosphoglycerol + H+ + Tetradecenoate (n-C14:1) | periplasm | - | TesA | -
CLPNS160pp: Cardiolipin synthase (periplasmic, n-C16:0) | 2 Phosphatidylglycerol (dihexadecanoyl, n-C16:0) ⇌ Cardiolipin (tetrahexadecanoyl, n-C16:0) + Glycerol | periplasm | - | YbhO or Cls | -
CLPNH160pp: Cardiolipin hydrolase (periplasm, n-C16:0) | Cardiolipin (tetrahexadecanoyl, n-C16:0) + H2O → H+ + 1,2-dihexadecanoyl-sn-glycerol 3-phosphate + Phosphatidylglycerol (dihexadecanoyl, n-C16:0) | periplasm | - | - | -
PAPA160pp: Phosphatidate phosphatase (periplasmic, n-C16:0) | H2O + 1,2-dihexadecanoyl-sn-glycerol 3-phosphate → 1,2-Diacyl-sn-glycerol (dihexadecanoyl, n-C16:0) + Phosphate | periplasm | 3.1.3.4 | PgpB | -
PLIPA1A160pp: Phospholipase A1 (phosphatidate, n-C16:0) (periplasm) | H2O + 1,2-dihexadecanoyl-sn-glycerol 3-phosphate → 2-hexadecanoyl-sn-glycerol 3-phosphate + Hexadecanoate (n-C16:0) | periplasm | 3.1.1.32 | PldA | -
PLIPA2A160pp: Phospholipase A2 (phosphatidate, n-C16:0) (periplasm) | H2O + 1,2-dihexadecanoyl-sn-glycerol 3-phosphate → 1-hexadecanoyl-sn-glycerol 3-phosphate + H+ + Hexadecanoate (n-C16:0) | periplasm | 3.1.1.4 | PldA | -
LPLIPAL1A160pp: Lysophospholipase L1 (2-acylglycerophosphotidate, n-C16:0) (periplasm) | 1-hexadecanoyl-sn-glycerol 3-phosphate + H2O → Glycerol 3-phosphate + H+ + Hexadecanoate (n-C16:0) | periplasm | 3.1.1.5 | TesA | -
ALPATG160pp: Apolipoprotein N-acyltransferase (phosphatidylglycerol, periplasm) | Applipoprotein + Phosphatidylglycerol (dihexadecanoyl, n-C16:0) → 2-Acyl-sn-glycero-3-phosphoglycerol (n-C16:0) + Lipoprotein | periplasm | - | Lnt and Lpp | -
PLIPA1G160pp: Phospholipase A1 (phosphatidylglycerol, n-C16:0) (periplasm) | H2O + Phosphatidylglycerol (dihexadecanoyl, n-C16:0) → 2-Acyl-sn-glycero-3-phosphoglycerol (n-C16:0) + H+ + Hexadecanoate (n-C16:0) | periplasm | - | PldA | -
PLIPA2G160pp: Phospholipase A2 (phosphatidylglycerol, n-C16:0) (periplasm) | H2O + Phosphatidylglycerol (dihexadecanoyl, n-C16:0) → 1-Acyl-sn-glycero-3-phosphoglycerol (n-C16:0) + H+ + Hexadecanoate (n-C16:0) | periplasm | - | PldA | -
LPLIPAL1G160pp: Lysophospholipase L1 (2-acylglycerophosphoglycerol, n-C16:0) (periplasm) | 1-Acyl-sn-glycero-3-phosphoglycerol (n-C16:0) + H2O → Glycerophosphoglycerol + H+ + Hexadecanoate (n-C16:0) | periplasm | - | TesA | -
CLPNS161pp: Cardiolipin synthase (periplasmic, n-C16:1) | 2 Phosphatidylglycerol (dihexadec-9-enoyl, n-C16:1) ⇌ Cardiolipin (tetrahexadec-9-enoyl, n-C16:1) + Glycerol | periplasm | - | Cls or YbhO | -
CLPNH161pp: Cardiolipin hydrolase (periplasm, n-C16:1) | Cardiolipin (tetrahexadec-9-enoyl, n-C16:1) + H2O → H+ + 1,2-dihexadec-9-enoyl-sn-glycerol 3-phosphate + Phosphatidylglycerol (dihexadec-9-enoyl, n-C16:1) | periplasm | - | - | -
PAPA161pp: Phosphatidate phosphatase (periplasmic, n-C16:1) | H2O + 1,2-dihexadec-9-enoyl-sn-glycerol 3-phosphate → 1,2-Diacyl-sn-glycerol (dihexadec-9-enoyl, n-C16:1) + Phosphate | periplasm | - | PgpB | -
PLIPA1A161pp: Phospholipase A1 (phosphatidate, n-C16:1) (periplasm) | H2O + 1,2-dihexadec-9-enoyl-sn-glycerol 3-phosphate → 2-hexadec-9-enoyl-sn-glycerol 3-phosphate + Hexadecenoate (n-C16:1) | periplasm | - | PldA | -
PLIPA2A161pp: Phospholipase A2 (phosphatidate, n-C16:1) (periplasm) | H2O + 1,2-dihexadec-9-enoyl-sn-glycerol 3-phosphate → 1-hexadec-9-enoyl-sn-glycerol 3-phosphate + H+ + Hexadecenoate (n-C16:1) | periplasm | - | PldA | -
LPLIPAL1A161pp: Lysophospholipase L1 (2-acylglycerophosphotidate, n-C16:1) (periplasm) | 1-hexadec-9-enoyl-sn-glycerol 3-phosphate + H2O → Glycerol 3-phosphate + H+ + Hexadecenoate (n-C16:1) | periplasm | - | TesA | -
PLIPA1G161pp: Phospholipase A1 (phosphatidylglycerol, n-C16:1) (periplasm) | H2O + Phosphatidylglycerol (dihexadec-9-enoyl, n-C16:1) → 2-Acyl-sn-glycero-3-phosphoglycerol (n-C16:1) + H+ + Hexadecenoate (n-C16:1) | periplasm | - | PldA | -
PLIPA2G161pp: Phospholipase A2 (phosphatidylglycerol, n-C16:1) (periplasm) | H2O + Phosphatidylglycerol (dihexadec-9-enoyl, n-C16:1) → 1-Acyl-sn-glycero-3-phosphoglycerol (n-C16:1) + H+ + Hexadecenoate (n-C16:1) | periplasm | - | PldA | -
LPLIPAL1G161pp: Lysophospholipase L1 (2-acylglycerophosphoglycerol, n-C16:1) (periplasm) | 1-Acyl-sn-glycero-3-phosphoglycerol (n-C16:1) + H2O → Glycerophosphoglycerol + H+ + Hexadecenoate (n-C16:1) | periplasm | - | TesA | -
CLPNS180pp: Cardiolipin synthase (periplasmic, n-C18:0) | 2 Phosphatidylglycerol (dioctadecanoyl, n-C18:0) ⇌ Cardiolipin (tetraoctadecanoyl, n-C18:0) + Glycerol | periplasm | - | YbhO or Cls | -
CLPNH180pp: Cardiolipin hydrolase (periplasm, n-C18:0) | Cardiolipin (tetraoctadecanoyl, n-C18:0) + H2O → H+ + 1,2-dioctadecanoyl-sn-glycerol 3-phosphate + Phosphatidylglycerol (dioctadecanoyl, n-C18:0) | periplasm | - | - | -
PAPA180pp: Phosphatidate phosphatase (periplasmic, n-C18:0) | H2O + 1,2-dioctadecanoyl-sn-glycerol 3-phosphate → 1,2-Diacyl-sn-glycerol (dioctadecanoyl, n-C18:0) + Phosphate | periplasm | - | PgpB | -
PLIPA1A180pp: Phospholipase A1 (phosphatidate, n-C18:0) (periplasm) | H2O + 1,2-dioctadecanoyl-sn-glycerol 3-phosphate → 2-octadecanoyl-sn-glycerol 3-phosphate + Octadecanoate (n-C18:0) | periplasm | 3.1.1.32 | PldA | -
PLIPA2A180pp: Phospholipase A2 (phosphatidate, n-C18:0) (periplasm) | H2O + 1,2-dioctadecanoyl-sn-glycerol 3-phosphate → 1-octadecanoyl-sn-glycerol 3-phosphate + H+ + Octadecanoate (n-C18:0) | periplasm | 3.1.1.4 | PldA | -
LPLIPAL1A180pp: Lysophospholipase L1 (2-acylglycerophosphotidate, n-C18:0) (periplasm) | 1-octadecanoyl-sn-glycerol 3-phosphate + H2O → Glycerol 3-phosphate + H+ + Octadecanoate (n-C18:0) | periplasm | 3.1.1.5 | TesA | -
PLIPA1G180pp: Phospholipase A1 (phosphatidylglycerol, n-C18:0) (periplasm) | H2O + Phosphatidylglycerol (dioctadecanoyl, n-C18:0) → 2-Acyl-sn-glycero-3-phosphoglycerol (n-C18:0) + H+ + Octadecanoate (n-C18:0) | periplasm | - | PldA | -
PLIPA2G180pp: Phospholipase A2 (phosphatidylglycerol, n-C18:0) (periplasm) | H2O + Phosphatidylglycerol (dioctadecanoyl, n-C18:0) → 1-Acyl-sn-glycero-3-phosphoglycerol (n-C18:0) + H+ + Octadecanoate (n-C18:0) | periplasm | - | PldA | -
LPLIPAL1G180pp: Lysophospholipase L1 (2-acylglycerophosphoglycerol, n-C18:0) (periplasm) | 1-Acyl-sn-glycero-3-phosphoglycerol (n-C18:0) + H2O → Glycerophosphoglycerol + H+ + Octadecanoate (n-C18:0) | periplasm | - | TesA | -
CLPNS181pp: Cardiolipin synthase (periplasmic, n-C18:1) | 2 Phosphatidylglycerol (dioctadec-11-enoyl, n-C18:1) ⇌ Cardiolipin (tetraoctadec-11-enoyl, n-C18:1) + Glycerol | periplasm | - | YbhO or Cls | -
CLPNH181pp: Cardiolipin hydrolase (periplasm, n-C18:1) | Cardiolipin (tetraoctadec-11-enoyl, n-C18:1) + H2O → H+ + 1,2-dioctadec-11-enoyl-sn-glycerol 3-phosphate + Phosphatidylglycerol (dioctadec-11-enoyl, n-C18:1) | periplasm | - | - | -
PAPA181pp: Phosphatidate phosphatase (periplasmic, n-C18:1) | H2O + 1,2-dioctadec-11-enoyl-sn-glycerol 3-phosphate → 1,2-Diacyl-sn-glycerol (dioctadec-11-enoyl, n-C18:1) + Phosphate | periplasm | - | PgpB | -
PLIPA1A181pp: Phospholipase A1 (phosphatidate, n-C18:1) (periplasm) | H2O + 1,2-dioctadec-11-enoyl-sn-glycerol 3-phosphate → 2-octadec-11-enoyl-sn-glycerol 3-phosphate + Octadecenoate (n-C18:1) | periplasm | - | PldA | -
PLIPA2A181pp: Phospholipase A2 (phosphatidate, n-C18:1) (periplasm) | H2O + 1,2-dioctadec-11-enoyl-sn-glycerol 3-phosphate → 1-octadec-11-enoyl-sn-glycerol 3-phosphate + H+ + Octadecenoate (n-C18:1) | periplasm | - | PldA | -
LPLIPAL1A181pp: Lysophospholipase L1 (2-acylglycerophosphotidate, n-C18:1) (periplasm) | 1-octadec-11-enoyl-sn-glycerol 3-phosphate + H2O → Glycerol 3-phosphate + H+ + Octadecenoate (n-C18:1) | periplasm | - | TesA | -
PLIPA1G181pp: Phospholipase A1 (phosphatidylglycerol, n-C18:1) (periplasm) | H2O + Phosphatidylglycerol (dioctadec-11-enoyl, n-C18:1) → 2-Acyl-sn-glycero-3-phosphoglycerol (n-C18:1) + H+ + Octadecenoate (n-C18:1) | periplasm | - | PldA | -
PLIPA2G181pp: Phospholipase A2 (phosphatidylglycerol, n-C18:1) (periplasm) | H2O + Phosphatidylglycerol (dioctadec-11-enoyl, n-C18:1) → 1-Acyl-sn-glycero-3-phosphoglycerol (n-C18:1) + H+ + Octadecenoate (n-C18:1) | periplasm | - | PldA | -
LPLIPAL1G181pp: Lysophospholipase L1 (2-acylglycerophosphoglycerol, n-C18:1) (periplasm) | 1-Acyl-sn-glycero-3-phosphoglycerol (n-C18:1) + H2O → Glycerophosphoglycerol + H+ + Octadecenoate (n-C18:1) | periplasm | - | TesA | -
PGPP140pp: Phosphatidylglycerol phosphate phosphatase (periplasm, n-C14:0) | H2O + Phosphatidylglycerophosphate (ditetradecanoyl, n-C14:0) → Phosphatidylglycerol (ditetradecanoyl, n-C14:0) + Phosphate | periplasm | - | PgpA or PgpB | -
PLIPA2E120pp: Phospholipase A2 (phosphatidylethanolamine, n-C12:0) (periplasm) | H2O + Phosphatidylethanolamine (didodecanoyl, n-C12:0) → 1-Acyl-sn-glycero-3-phosphoethanolamine (n-C12:0) + Dodecanoate (n-C12:0) + H+ | periplasm | - | PldA | -
LPLIPAL1E120pp: Lysophospholipase L1 (2-acylglycerophosphoethanolamine, n-C12:0) (periplasm) | 1-Acyl-sn-glycero-3-phosphoethanolamine (n-C12:0) + H2O → Dodecanoate (n-C12:0) + Sn-Glycero-3-phosphoethanolamine + H+ | periplasm | - | TesA | -
GPDDA2pp: Glycerophosphodiester phosphodiesterase (Glycerophosphoethanolamine) | Sn-Glycero-3-phosphoethanolamine + H2O → Ethanolamine + Glycerol 3-phosphate + H+ | periplasm | 3.1.4.46, 3.1.4.2 | GlpQ | -
PLIPA2E140pp: Phospholipase A2 (phosphatidylethanolamine, n-C14:0) (periplasm) | H2O + Phosphatidylethanolamine (ditetradecanoyl, n-C14:0) → 1-Acyl-sn-glycero-3-phosphoethanolamine (n-C14:0) + H+ + Tetradecanoate (n-C14:0) | periplasm | - | PldA | -
LPLIPAL1E140pp: Lysophospholipase L1 (2-acylglycerophosphoethanolamine, n-C14:0) (periplasm) | 1-Acyl-sn-glycero-3-phosphoethanolamine (n-C14:0) + H2O → Sn-Glycero-3-phosphoethanolamine + H+ + Tetradecanoate (n-C14:0) | periplasm | - | TesA | -
PLIPA2E141pp: Phospholipase A2 (phosphatidylethanolamine, n-C14:1) (periplasm) | H2O + Phosphatidylethanolamine (ditetradec-7-enoyl, n-C14:1) → 1-Acyl-sn-glycero-3-phosphoethanolamine (n-C14:1) + H+ + Tetradecenoate (n-C14:1) | periplasm | - | PldA | -
LPLIPAL1E141pp: Lysophospholipase L1 (2-acylglycerophosphoethanolamine, n-C14:1) (periplasm) | 1-Acyl-sn-glycero-3-phosphoethanolamine (n-C14:1) + H2O → Sn-Glycero-3-phosphoethanolamine + H+ + Tetradecenoate (n-C14:1) | periplasm | - | TesA | -
PLIPA2E160pp: Phospholipase A2 (phosphatidylethanolamine, n-C16:0) (periplasm) | H2O + Phosphatidylethanolamine (dihexadecanoyl, n-C16:0) → 1-Acyl-sn-glycero-3-phosphoethanolamine (n-C16:0) + H+ + Hexadecanoate (n-C16:0) | periplasm | - | PldA | -
LPLIPAL1E160pp: Lysophospholipase L1 (2-acylglycerophosphoethanolamine, n-C16:0) (periplasm) | 1-Acyl-sn-glycero-3-phosphoethanolamine (n-C16:0) + H2O → Sn-Glycero-3-phosphoethanolamine + H+ + Hexadecanoate (n-C16:0) | periplasm | - | TesA | -
PLIPA2E161pp: Phospholipase A2 (phosphatidylethanolamine, n-C16:1) (periplasm) | H2O + Phosphatidylethanolamine (dihexadec-9enoyl, n-C16:1) → 1-Acyl-sn-glycero-3-phosphoethanolamine (n-C16:1) + H+ + Hexadecenoate (n-C16:1) | periplasm | - | PldA | -
LPLIPAL1E161pp: Lysophospholipase L1 (2-acylglycerophosphoethanolamine, n-C16:1) (periplasm) | 1-Acyl-sn-glycero-3-phosphoethanolamine (n-C16:1) + H2O → Sn-Glycero-3-phosphoethanolamine + H+ + Hexadecenoate (n-C16:1) | periplasm | - | TesA | -
PGPP141pp: Phosphatidylglycerol phosphate phosphatase (periplasm, n-C14:1) | H2O + Phosphatidylglycerophosphate (ditetradec-7-enoyl, n-C14:1) → Phosphatidylglycerol (ditetradec-7-enoyl, n-C14:1) + Phosphate | periplasm | - | PgpA or PgpB | -
PGPP160pp: Phosphatidylglycerol phosphate phosphatase (periplasm, n-C16:0) | H2O + Phosphatidylglycerophosphate (dihexadecanoyl, n-C16:0) → Phosphatidylglycerol (dihexadecanoyl, n-C16:0) + Phosphate | periplasm | 3.1.3.27 | PgpA or PgpB | -
PLIPA2E180pp: Phospholipase A2 (phosphatidylethanolamine, n-C18:0) (periplasm) | H2O + Phosphatidylethanolamine (dioctadecanoyl, n-C18:0) → 1-Acyl-sn-glycero-3-phosphoethanolamine (n-C18:0) + H+ + Octadecanoate (n-C18:0) | periplasm | - | PldA | -
LPLIPAL1E180pp: Lysophospholipase L1 (2-acylglycerophosphoethanolamine, n-C18:0) (periplasm) | 1-Acyl-sn-glycero-3-phosphoethanolamine (n-C18:0) + H2O → Sn-Glycero-3-phosphoethanolamine + H+ + Octadecanoate (n-C18:0) | periplasm | - | TesA | -
PLIPA2E181pp: Phospholipase A2 (phosphatidylethanolamine, n-C18:1) (periplasm) | H2O + Phosphatidylethanolamine (dioctadec-11-enoyl, n-C18:1) → 1-Acyl-sn-glycero-3-phosphoethanolamine (n-C18:1) + H+ + Octadecenoate (n-C18:1) | periplasm | - | PldA | -
LPLIPAL1E181pp: Lysophospholipase L1 (2-acylglycerophosphoethanolamine, n-C18:1) (periplasm) | 1-Acyl-sn-glycero-3-phosphoethanolamine (n-C18:1) + H2O → Sn-Glycero-3-phosphoethanolamine + H+ + Octadecenoate (n-C18:1) | periplasm | - | TesA | -
PGPP161pp: Phosphatidylglycerol phosphate phosphatase (periplasm, n-C16:1) | H2O + Phosphatidylglycerophosphate (dihexadec-9-enoyl, n-C16:1) → Phosphatidylglycerol (dihexadec-9-enoyl, n-C16:1) + Phosphate | periplasm | 3.1.3.27 | PgpA or PgpB | -
PGPP180pp: Phosphatidylglycerol phosphate phosphatase (periplasm, n-C18:0) | H2O + Phosphatidylglycerophosphate (dioctadecanoyl, n-C18:0) → Phosphatidylglycerol (dioctadecanoyl, n-C18:0) + Phosphate | periplasm | 3.1.3.27 | PgpA or PgpB | -
PGPP181pp: Phosphatidylglycerol phosphate phosphatase (periplasm, n-C18:1) | H2O + Phosphatidylglycerophosphate (dioctadec-11-enoyl, n-C18:1) → Phosphatidylglycerol (dioctadec-11-enoyl, n-C18:1) + Phosphate | periplasm | 3.1.3.27 | PgpA or PgpB | -